A KEGG ortholog group

Reactions catalysed:
  S-Adenosyl-L-methionine + Resveratrol <=> S-Adenosyl-L-homocysteine + 4'-O-Methyl-trans-resveratrol (R13428)

Pathways:
  Stilbenoid, diarylheptanoid and gingerol biosynthesis (map00945)

Functional classification:
  Enzymes > 2. Transferases > 2.1  Transferring one-carbon groups > 2.1.1  Methyltransferases > 2.1.1.399  this ortholog

The ortholog described above: resveratrol 4'-O-methyltransferase
KEGG ortholog K27984
Symbol: OMT1
EC: 2.1.1.399

References:
  Koeduka T et al. Molecular cloning and functional characterization of an O-methyltransferase catalyzing 4'-O-methylation of resveratrol in Acorus calamus. J Biosci Bioeng 127:539-543 (2019) doi:10.1016/j.jbiosc.2018.10.011
